carbamic acid
Rattus norvegicus, Comparative Toxicogenomics Database, MeSH C070766

Effects on cell and tissue processes:
- [Caffeine affects regulation of metabolic process] which results in decreased abundance of carbamic acid, in Serum (PMID 31568846)
